Subunit: RBM39
Organism: Homo sapiens

Complexes listed under this subunit:
1. RBM39 x2 [PDB; PDB:4oz0]
2. RBM39, TNPO1 [PDB; PDB:4oo6]